IRGM (immunity-related GTPase family, M)
Signalling relations curated in SPIKE. Organism: Homo sapiens.

- Upstream: ISGF3 activates (+) IRGM by transcription regulation [Shenoy 2007, PMID 18086378]